MNXR154651: Aminopeptidase

Reaction: Serine-glutamine-glycine tripeptide + H2O = glycine + L-serine + L-glutamate
Not balanced or not checked.
Compounds:
- Serine-glutamine-glycine tripeptide (MNXM1094117; biggM:serglugly)
- H2O (WATER; mnx:WATER), H2O, charge 0, SMILES [H]O[H]
- glycine (MNXM29; chebi:57305), C2H5NO2, charge 0, SMILES [NH3+]CC(=O)[O-]
- L-serine (MNXM737787; chebi:33384), C3H7NO3, charge 0, SMILES [NH3+][C@@H](CO)C(=O)[O-]
- L-glutamate (MNXM741173; chebi:29985), C5H8NO4, charge -1, SMILES [NH3+][C@@H](CCC(=O)[O-])C(=O)[O-]

The same reaction in each source database:
- BiGG AMPEP18 (Aminopeptidase): L-Glutamate + Glycine + L-Serine = H2O H2O + Serine-glutamine-glycine tripeptide
